# beta-D-Sedoheptulopyranose
KEGG compound C08355
Also called: beta-D-Sedoheptulose

[Properties]
Formula: C7H14O7
Exact mass: 210.074
Mol weight: 210.1819

[Cross-references]
CAS: 3019-74-7
PubChem: 10552
ChEBI: 27520
NIKKAJI: J14.590D
